EC 2.5.1.109: brevianamide F prenyltransferase (deoxybrevianamide E-forming)

Other names: brevianamide F reverse prenyltransferase
Class: Transferases (EC 2.-.-.-) > Transferring alkyl or aryl groups, other than methyl groups (EC 2.5.-.-) > Transferring alkyl or aryl groups, other than methyl groups (EC 2.5.1.-)
Reaction catalysed:
- brevianamide F + dimethylallyl diphosphate = deoxybrevianamide E + diphosphate
Rhea reactions: brevianamide F + dimethylallyl diphosphate = deoxybrevianamide E + diphosphate (RHEA:35943)
Comments:
- The enzyme from the fungus Aspergilus sp. MF297-2 is specific for brevianamide F, while the enzyme from Aspergillus versicolor accepts a broad range of trytophan-containing cyclic dipeptides.
- Involved in the biosynthetic pathways of several indole alkaloids such as paraherquamides and malbrancheamides.
Pathways recorded on its proteins:
- Alkaloid biosynthesis (2)

Swiss-Prot proteins (2 in 2 organisms):
- Aspergillus sp. (strain MF297-2): notF (E0Y3X1)
- Aspergillus versicolor: brePT (I4AY86)
